NagR regulon
Streptococcus uberis 0140J, RegPrecise 3

Biological process: N-acetylglucosamine utilization
Effector: N-acetylglucosamine-6-phosphate
Regulator family: GntR/Others
Regulator locus tag: SUB0893
Regulog: NagR - Streptococcaceae
Regulator type: Transcription factor
Regulation mode: repressor
Size: 3 genes in 3 operons
Method: comparative genomics reconstruction; positions are relative to the first gene's start codon

Regulated operons:
Operon nagB
  Sites: AAATTGGTATATACCATATA at -60 (score 6.5); TAAAAGGTCTATACCAATAA at -31 (score 5.6)
  nagB (SUB1239): Glucosamine-6-phosphate deaminase (EC 3.5.99.6)
Operon glmS
  Sites: AAATTAGACTATACCAATAA at -145 (score 5.8); TTATTTGACTATACCAATTT at -67 (score 5.5)
  glmS (SUB0998): Glucosamine--fructose-6-phosphate aminotransferase [isomerizing] (EC 2.6.1.16)
Operon nagA
  Site: AAACTGGTATATACCATTTA at -67 (score 6.2)
  nagA (SUB1443): N-acetylglucosamine-6-phosphate deacetylase (EC 3.5.1.25)
